Allergens (part 2 of 2)
Homo sapiens, Comparative Toxicogenomics Database, MeSH D000485

- [Allergens co-treated with Vehicle Emissions] results in increased expression of MARCO mRNA (PMID 27283384)
- [[Vehicle Emissions results in increased abundance of Particulate Matter] which co-treated with Allergens] results in increased expression of MEX3C mRNA (PMID 38851342)
- [Allergens co-treated with Vehicle Emissions] results in increased expression of MIR100 mRNA (PMID 27283384)
- [Allergens co-treated with Vehicle Emissions] results in decreased expression of MIR106B mRNA (PMID 27283384)
- [Allergens co-treated with Vehicle Emissions] results in decreased expression of MIR125A mRNA (PMID 27283384)
- [Allergens co-treated with Vehicle Emissions] results in increased expression of MIR132 mRNA (PMID 27283384)
- [Allergens co-treated with Vehicle Emissions] results in decreased expression of MIR148B mRNA (PMID 27283384)
- [Allergens co-treated with Vehicle Emissions] results in decreased expression of MIR15B mRNA (PMID 27283384)
- [Allergens co-treated with Vehicle Emissions] results in decreased expression of MIR183 mRNA (PMID 27283384)
- [Allergens co-treated with Vehicle Emissions] results in increased expression of MIR200A mRNA (PMID 27283384)
- [Allergens co-treated with Vehicle Emissions] results in increased expression of MIR22 mRNA (PMID 27283384)
- [Allergens co-treated with Vehicle Emissions] results in increased expression of MIR30E mRNA (PMID 27283384)
- [Allergens co-treated with Vehicle Emissions] results in increased expression of MIR340 mRNA (PMID 27283384)
- [Allergens co-treated with Vehicle Emissions] results in increased expression of MIR378E mRNA (PMID 27283384)
- [Allergens co-treated with Vehicle Emissions] results in increased expression of MIR574 mRNA (PMID 27283384)
- [Allergens co-treated with Vehicle Emissions] results in increased expression of MIR99A mRNA (PMID 27283384)
- [Allergens co-treated with Vehicle Emissions] results in increased expression of NFATC2 mRNA (PMID 27283384)
- [Allergens co-treated with Vehicle Emissions] results in decreased expression of NFIL3 mRNA (PMID 27283384)
- [Allergens co-treated with Vehicle Emissions] results in decreased expression of NFKB1 mRNA (PMID 27283384)
- [Allergens co-treated with Vehicle Emissions] results in decreased expression of NFKBIZ mRNA (PMID 27283384)
- [[Vehicle Emissions results in increased abundance of Particulate Matter] which co-treated with Allergens] results in decreased expression of NPIPA3 mRNA (PMID 38851342)
- [[Vehicle Emissions results in increased abundance of Particulate Matter] which co-treated with Allergens] results in decreased expression of PCDHGA8 mRNA (PMID 38851342)
- [Vehicle Emissions results in decreased abundance of Particulate Matter] inhibits the reaction [Allergens results in decreased expression of PDE1C mRNA] (PMID 38851342)
- [Vehicle Emissions results in increased abundance of Particulate Matter] inhibits the reaction [Allergens results in increased expression of PDE1C mRNA] (PMID 38851342)
- [[Vehicle Emissions results in increased abundance of Particulate Matter] which co-treated with Allergens] results in increased expression of PDHX mRNA (PMID 38851342)
- [[Vehicle Emissions results in increased abundance of Particulate Matter] which co-treated with Allergens] results in increased expression of PHF20L1 mRNA (PMID 38851342)
- [[Vehicle Emissions results in increased abundance of Particulate Matter] which co-treated with Allergens] results in decreased expression of PIGZ mRNA (PMID 38851342)
- [[Vehicle Emissions results in increased abundance of Particulate Matter] which co-treated with Allergens] results in decreased expression of PIP mRNA (PMID 38851342)
- [Vehicle Emissions results in increased abundance of Particulate Matter] inhibits the reaction [Allergens results in increased expression of PNMA6A mRNA] (PMID 38851342)
- [[Vehicle Emissions results in increased abundance of Particulate Matter] which co-treated with Allergens] results in increased expression of POF1B mRNA (PMID 38851342)
- [Allergens co-treated with Vehicle Emissions] results in decreased expression of PRDM1 mRNA (PMID 27283384)
- [[Vehicle Emissions results in increased abundance of Particulate Matter] which co-treated with Allergens] results in increased expression of PRKCB mRNA (PMID 38851342)
- [[Vehicle Emissions results in increased abundance of Particulate Matter] which co-treated with Allergens] results in decreased expression of PROCA1 mRNA (PMID 38851342)
- [Allergens co-treated with Vehicle Emissions] results in decreased expression of PSMB7 mRNA (PMID 27283384)
- [Allergens co-treated with Vehicle Emissions] results in decreased expression of PSMB8 mRNA (PMID 27283384)
- [Allergens co-treated with Vehicle Emissions] results in increased expression of PSMD7 mRNA (PMID 27283384)
- [Allergens co-treated with Vehicle Emissions] results in increased expression of PTAFR mRNA (PMID 27283384)
- [Vehicle Emissions results in increased abundance of Particulate Matter] inhibits the reaction [Allergens results in increased expression of PTGER3 mRNA] (PMID 38851342)
- [Allergens co-treated with Vehicle Emissions] results in decreased expression of PTGER4 mRNA (PMID 27283384)
- [Allergens co-treated with Vehicle Emissions] results in decreased expression of PTGS2 mRNA (PMID 27283384)
- [Allergens co-treated with Vehicle Emissions] results in decreased expression of PTK2 mRNA (PMID 27283384)
- [[Vehicle Emissions results in increased abundance of Particulate Matter] which co-treated with Allergens] results in increased expression of RABL3 mRNA (PMID 38851342)
- [Allergens co-treated with Vehicle Emissions] results in decreased expression of RARRES3 mRNA (PMID 27283384)
- [[Vehicle Emissions results in increased abundance of Particulate Matter] which co-treated with Allergens] results in increased expression of RCC2 mRNA (PMID 38851342)
- [Allergens co-treated with Vehicle Emissions] results in decreased expression of RELA mRNA (PMID 27283384)
- [[Vehicle Emissions results in increased abundance of Particulate Matter] which co-treated with Allergens] results in increased expression of RGS7BP mRNA (PMID 38851342)
- [[Vehicle Emissions results in decreased abundance of Particulate Matter] which co-treated with Allergens] results in decreased expression of RHOBTB1 mRNA (PMID 38851342)
- [[Vehicle Emissions results in decreased abundance of Particulate Matter] which co-treated with Allergens] results in increased expression of RHOBTB1 mRNA (PMID 38851342)
- [[Vehicle Emissions results in decreased abundance of Particulate Matter] which co-treated with Allergens] results in increased expression of RNASE1 mRNA (PMID 38851342)
- Beclomethasone affects the reaction [Allergens results in increased expression of RNASE3 protein] (PMID 10573242)
- [Salmeterol Xinafoate co-treated with Beclomethasone] affects the reaction [Allergens results in increased expression of RNASE3 protein] (PMID 10573242)
- [[Vehicle Emissions results in increased abundance of Particulate Matter] which co-treated with Allergens] results in increased expression of RRM2 mRNA (PMID 38851342)
- [[Vehicle Emissions results in decreased abundance of Particulate Matter] which co-treated with Allergens] results in increased expression of RTKN2 mRNA (PMID 38851342)
- [[Vehicle Emissions results in increased abundance of Particulate Matter] which co-treated with Allergens] results in increased expression of RTKN2 mRNA (PMID 38851342)
- [Allergens co-treated with Vehicle Emissions] results in increased expression of SIGIRR mRNA (PMID 27283384)
- [[Vehicle Emissions results in increased abundance of Particulate Matter] which co-treated with Allergens] results in increased expression of SIGLEC10 mRNA (PMID 38851342)
- [Allergens co-treated with Vehicle Emissions] results in decreased expression of SLAMF7 mRNA (PMID 27283384)
- [[Vehicle Emissions results in increased abundance of Particulate Matter] which co-treated with Allergens] results in increased expression of SLC6A14 mRNA (PMID 38851342)
- [Allergens co-treated with Vehicle Emissions] results in decreased expression of SMAD5 mRNA (PMID 27283384)
- [[Vehicle Emissions results in decreased abundance of Particulate Matter] which co-treated with Allergens] results in increased expression of SPINK5 mRNA (PMID 38851342)
- [Vehicle Emissions results in increased abundance of Particulate Matter] inhibits the reaction [Allergens results in increased expression of SPRR3 mRNA] (PMID 38851342)
- [[Vehicle Emissions results in increased abundance of Particulate Matter] which co-treated with Allergens] results in decreased expression of SPTAN1 mRNA (PMID 38851342)
- [Allergens co-treated with Vehicle Emissions] results in increased expression of SRC mRNA (PMID 27283384)
- [[Vehicle Emissions results in increased abundance of Particulate Matter] which co-treated with Allergens] results in decreased expression of SSUH2 mRNA (PMID 38851342)
- [Allergens co-treated with Vehicle Emissions] results in increased expression of STAT2 mRNA (PMID 27283384)
- [Allergens co-treated with Vehicle Emissions] results in increased expression of STAT3 mRNA (PMID 27283384)
- [Allergens co-treated with Vehicle Emissions] results in increased expression of STAT5A mRNA (PMID 27283384)
- [Allergens co-treated with Vehicle Emissions] results in increased expression of STAT6 mRNA (PMID 27283384)
- [Allergens co-treated with Vehicle Emissions] results in increased expression of TAP1 mRNA (PMID 27283384)
- [Allergens co-treated with Vehicle Emissions] results in decreased expression of TCF4 mRNA (PMID 27283384)
- [[Vehicle Emissions results in increased abundance of Particulate Matter] which co-treated with Allergens] results in decreased expression of TFF1 mRNA (PMID 38851342)
- [Allergens co-treated with Vehicle Emissions] results in increased expression of TGFBI mRNA (PMID 27283384)
- [Allergens co-treated with Vehicle Emissions] results in decreased expression of TNFAIP3 mRNA (PMID 27283384)
- [Allergens co-treated with Vehicle Emissions] results in increased expression of TNFRSF13C mRNA (PMID 27283384)
- [Allergens co-treated with Vehicle Emissions] results in increased expression of TNFRSF1B mRNA (PMID 27283384)
- [Allergens co-treated with Vehicle Emissions] results in increased expression of TNFSF12 mRNA (PMID 27283384)
- [Allergens co-treated with Vehicle Emissions] results in increased expression of TRAF1 mRNA (PMID 27283384)
- [Allergens co-treated with Vehicle Emissions] results in decreased expression of TRAF4 mRNA (PMID 27283384)
- [[Vehicle Emissions results in decreased abundance of Particulate Matter] which co-treated with Allergens] results in increased expression of TYMS mRNA (PMID 38851342)
- [[Vehicle Emissions results in increased abundance of Particulate Matter] which co-treated with Allergens] results in increased expression of TYMS mRNA (PMID 38851342)
- [[Vehicle Emissions results in increased abundance of Particulate Matter] which co-treated with Allergens] results in increased expression of VSTM1 mRNA (PMID 38851342)
- [[Vehicle Emissions results in decreased abundance of Particulate Matter] which co-treated with Allergens] results in increased expression of VTCN1 mRNA (PMID 38851342)
- [[Vehicle Emissions results in increased abundance of Particulate Matter] which co-treated with Allergens] results in increased expression of WNT5A mRNA (PMID 38851342)
- [Allergens co-treated with Vehicle Emissions] results in increased expression of XBP1 mRNA (PMID 27283384)
- [Allergens co-treated with Vehicle Emissions] results in increased expression of ZAP70 mRNA (PMID 27283384)
- [[Vehicle Emissions results in increased abundance of Particulate Matter] which co-treated with Allergens] results in increased expression of ZNF41 mRNA (PMID 38851342)
- [[Vehicle Emissions results in increased abundance of Particulate Matter] which co-treated with Allergens] results in increased expression of ZNF648 mRNA (PMID 38851342)
- [[Vehicle Emissions results in increased abundance of Particulate Matter] which co-treated with Allergens] results in increased expression of ZSWIM4 mRNA (PMID 38851342)

Effects on cell and tissue processes:
- Allergens results in increased cell population proliferation, in T-Lymphocytes, Cells, Cultured (PMID 2547564)
- Allergens results in increased cell population proliferation, in Blood, T-Lymphocytes (PMID 7621058)
- Budesonide inhibits the reaction [Allergens results in increased cell population proliferation], in Blood, T-Lymphocytes (PMID 7621058)
- Dexamethasone inhibits the reaction [Allergens results in increased cell population proliferation], in T-Lymphocytes, Cells, Cultured (PMID 2547564)
- Dexamethasone inhibits the reaction [Allergens results in increased cell population proliferation], in Blood, T-Lymphocytes (PMID 7621058)
- [[Allergens results in increased susceptibility to Vehicle Emissions] which affects DNA methylation on cytosine within a CG sequence] which results in increased DNA hypermethylation, in Lung, Respiratory Mucosa (PMID 27321436)
- [[Vehicle Emissions results in increased susceptibility to Allergens] which affects DNA methylation on cytosine within a CG sequence] which results in increased DNA hypermethylation, in Lung, Respiratory Mucosa (PMID 27321436)
- [[Allergens results in increased susceptibility to Vehicle Emissions] which affects DNA methylation on cytosine within a CG sequence] which results in increased DNA hypomethylation, in Lung, Respiratory Mucosa (PMID 27321436)
- [[Vehicle Emissions results in increased susceptibility to Allergens] which affects DNA methylation on cytosine within a CG sequence] which results in increased DNA hypomethylation, in Lung, Respiratory Mucosa (PMID 27321436)
- [Allergens results in increased susceptibility to Vehicle Emissions] which affects DNA methylation on cytosine within a CG sequence, in Lung, Respiratory Mucosa (PMID 27321436)
- [Vehicle Emissions co-treated with Allergens] affects DNA methylation on cytosine within a CG sequence, in Lung, Respiratory Mucosa (PMID 27321436)
- [Vehicle Emissions results in increased susceptibility to Allergens] which affects DNA methylation on cytosine within a CG sequence, in Lung, Respiratory Mucosa (PMID 27321436)
- Allergens results in increased histamine secretion mediated by immunoglobulin, in Basophils (PMID 1283658)
- Allergens results in increased histamine secretion mediated by immunoglobulin, in Blood, Basophils (PMID 18180381, 9303333)
- Allergens results in increased histamine secretion mediated by immunoglobulin, in Skin (PMID 14504664)
- Astemizole inhibits the reaction [Allergens results in increased histamine secretion mediated by immunoglobulin], in Basophils (PMID 1283658)
- Cyclosporine inhibits the reaction [Allergens results in increased histamine secretion mediated by immunoglobulin], in Blood, Basophils (PMID 9303333)
- Dasatinib inhibits the reaction [Allergens results in increased histamine secretion mediated by immunoglobulin], in Blood, Basophils (PMID 18180381)
- Tacrolimus inhibits the reaction [Allergens results in increased histamine secretion mediated by immunoglobulin], in Blood, Basophils (PMID 9303333)
- Terbutaline inhibits the reaction [Allergens results in increased histamine secretion mediated by immunoglobulin], in Skin (PMID 14504664)
- Allergens results in increased positive regulation of isotype switching to IgE isotypes, in Blood (PMID 28588744)
- [Allergens results in increased positive regulation of isotype switching to IgE isotypes] which results in increased susceptibility to Soot, in Mouth Mucosa (PMID 28588744)
- [[Allergens results in increased positive regulation of isotype switching to IgE isotypes] which results in increased susceptibility to Soot] which results in decreased methylation of IL4 promoter, in Mouth Mucosa (PMID 28588744)
- [[Allergens results in increased positive regulation of isotype switching to IgE isotypes] which results in increased susceptibility to Soot] which results in decreased methylation of NOS2 promoter, in Mouth Mucosa (PMID 28588744)
